4-xylene
Rattus norvegicus, Comparative Toxicogenomics Database, MeSH C031286

4-xylene results in increased expression of protein:
- Cyp1a1, Cyp2b1, Cyp2b2 (PMID 8135039)
